Pathway figure: Activation of the mitochondrial pathway of apoptosis during cisplatin nephrotoxicity by p53-dependent and -independent mechanisms
Paper: Cisplatin-induced apoptosis in p53-deficient renal cells via the intrinsic mitochondrial pathway. Man Jiang, et al. Am J Physiol Renal Physiol. 2009 May;296(5):F983-F993. PMC2681364, Fig. 10
Candidate Homo sapiens genes, from OCR of the figure and alias matching: ATR, BAK1, AIFM1, CASP6, CASP3, CASP4, BAX, CASP2, BBC3, CASP14, BCL2L1, CASP5, CHEK2, PIDD1, CASP9, CASP10, CASP12, CASP7, CASP8, CASP1, TP53

Caption: Activation of the mitochondrial pathway of apoptosis during cisplatin nephrotoxicity by p53-dependent and -independent mechanisms. Cisplatin-induced renal tubular cell apoptosis involves both p53-dependent and -independent mechanisms. In the p53-dependent mechanism, cisplatin induces an early DNA damage response (involving ATR and Chk2) and the production of reactive oxygen species (ROS), leading to p53 activation. p53 then induces proapoptotic genes such as PUMA and PIDD to activate Bax/Bak or caspase-2 to permeabilize mitochondria, resulting in the release of apoptogenic factors. In the p53-independent mechanism, Bax and Bak are activated by yet-to-be-identified factors to permeabilize mitochondria. AIF, apoptosis-inducing factor.
